COMT (Catechol O-methyltransferase, P21964, 2), Homo sapiens

Lipid metabolism enzyme curated in SwissLipids (SLP:000001714). Curated reactions: 6.

1. 1 S-adenosyl-L-methionine + 1 2-hydroxy-17beta-estradiol => 1 S-adenosyl-L-homocysteine + 1 H+ + 1 2-methoxy-17beta-estradiol (RHEA:53089)
2. 1 2-hydroxy-17beta-estradiol + 1 S-adenosyl-L-methionine => 1 H+ + 1 2-hydroxy-3-methoxy-17beta-estradiol + 1 S-adenosyl-L-homocysteine (RHEA:53093)
3. 1 S-adenosyl-L-methionine + 1 4-hydroxy-17beta-estradiol => 1 H+ + 1 4-methoxy-17beta-estradiol + 1 S-adenosyl-L-homocysteine (RHEA:53097)
4. 1 S-adenosyl-L-methionine + 1 2-hydroxyestrone => 1 S-adenosyl-L-homocysteine + 1 H+ + 1 2-methoxyestrone (RHEA:53101)
5. 1 S-adenosyl-L-methionine + 1 4-hydroxyestrone => 1 S-adenosyl-L-homocysteine + 1 4-methoxyestrone + 1 H+ (RHEA:53105)
6. 1 2-hydroxyestrone + 1 S-adenosyl-L-methionine => 1 H+ + 1 2-hydroxy-3-methoxy-estrone + 1 S-adenosyl-L-homocysteine (RHEA:53109)